MARK3 (Homo sapiens): relations recorded in PhosphoSitePlus

MARK3 controls phosphorylation of ARHGEF2 [PMID 18220336, 19276368, 19690332, 20686112, 20815410, 21659604 and 19 more]; CDC25C [PMID 7982962, 9278511, 9278512, 9543386, 9836640, 10681541 and 70 more]; FEZ1 [PMID 27247180, 27251275, 28930676, 35172151]; MEF2C [PMID 19351860, 19651622, 20164059, 20562096, 21413766, 21659604 and 15 more]; PPP1R2 [PMID 21983960, 25028520, 26590424]; TNK1 [PMID 16964243, 18669648, 18691976, 19369195, 19651622, 19664994 and 19 more].
MARK3 has its phosphorylation controlled by PIM1 [PMID 15319445]; PRKACA [PMID 18220336, 20686112, 20736484, 21644927, 21712546, 21857030 and 13 more]; PRKCI [PMID 15084291, 21983960, 23312004, 24719451]; PRKCZ [PMID 15084291, 21983960, 23312004, 24719451]; STK11 [PMID 12879020, 14976552, 16964243, 17192257, 18669648, 18691976 and 22 more].